Subunit: LANCL2
Organism: Homo sapiens

Complexes listed under this subunit:
1. LANCL2 x4 [PDB; PDB:6wq1]